TGM2-HD complex

Organism: Homo sapiens

Subunits:
Huntingtin (HTT, UniProt P42858). May play a role in microtubule-mediated transport or vesicle function.
Protein-glutamine gamma-glutamyltransferase 2 (TGM2, UniProt P21980), EC 2.3.2.13. Catalyzes the cross-linking of proteins and the conjugation of polyamines to proteins.